Reaction: 14 PMF [side 1] + 3 H(+) [side 2] + 3 ADP [side 2] + 3 phosphate [side 2] = 14 PMF [side 2] + 3 ATP [side 2] + 3 H2O [side 2]
Mass and charge balanced. Transport between compartments.

The same reaction in each source database:
- BiGG: 3 ATP C10H12N5O13P3 [cytosol] + 11 H+ [cytosol] + 3 H2O H2O [cytosol] = 3 ADP C10H12N5O10P2 [cytosol] + 3 Phosphate [cytosol] + 14 H+ [periplasm]
- BiGG: 3 ATP C10H12N5O13P3 [cytosol] + 11 H+ [cytosol] + 3 H2O H2O [cytosol] = 3 ADP C10H12N5O10P2 [cytosol] + 3 Phosphate [cytosol] + 14 H+ [u]
- BiGG: 3 ATP C10H12N5O13P3 [cytosol] + 11 H+ [cytosol] + 3 H2O H2O [cytosol] = 3 ADP C10H12N5O10P2 [cytosol] + 3 Phosphate [cytosol] + 14 H+ [lysosome]
- ModelSEED: 3 ADP [inside] + 3 Phosphate [inside] + 14 H+ [outside] = 3 H2O [inside] + 3 ATP [inside] + 11 H+ [inside]

Names: ATP synthase (four protons for one ATP) (periplasm); ATP synthetase(u); ATP synthetase (thylakoid); R_Light_rxn_2

Source identifiers: BiGG ATPS4rpp_1, BiGG ATPSu, BiGG ATPSu_1, ModelSEED rxn31585
MetaNetX MNXR96137
